MNXR188052: reaction in the MetaNetX namespace

Reaction: 2,4,6-trinitrophenol dihydride-Meisenheimer complex, nitro form (MNXM1105896) = 2,4,6-trinitrophenol dihydride-Meisenheimer complex, aci-nitro form (MNXM1107648)
Mass and charge balanced.
Compounds:
- 2,4,6-trinitrophenol dihydride-Meisenheimer complex, nitro form (MNXM1105896; seedM:cpd32179), C6H6N3O7, charge -1, SMILES O=C1/C(=[N+](/[O-])O)C[C-]([N+](=O)[O-])C/C1=[N+](/[O-])O
- 2,4,6-trinitrophenol dihydride-Meisenheimer complex, aci-nitro form (MNXM1107648; seedM:cpd35174), C6H6N3O7, charge -1, SMILES O=C1/C(=[N+](\[O-])O)C[C-]([N+](=O)[O-])C/C1=[N+](/[O-])O

The same reaction in each source database:
- ModelSEED rxn48529: H+ + 2,4,6-trinitrophenol dihydride-Meisenheimer complex, aci-nitro form = 2,4,6-trinitrophenol dihydride-Meisenheimer complex, nitro form
